Organism: Corynebacterium efficiens (strain DSM 44549 / YS-314 / AJ 12310 / JCM 11189 / NBRC 100395)

Member: Uronate isomerase, gene uxaC (CE2377), UniProt Q8FMX2, EC 5.3.1.12
  D-glucuronate = D-fructuronate [RHEA:13049]
  aldehydo-D-galacturonate = keto-D-tagaturonate [RHEA:27702]
  Evidence for the pathway: by sequence model

Pathway: pentose and glucuronate interconversion (carbohydrate metabolism) in Corynebacterium efficiens (strain DSM 44549 / YS-314 / AJ 12310 / JCM 11189 / NBRC 100395).
